Perturbed Brain Glucose Metabolism Caused by Absent SIRT3 Activity
Perturbed Brain Glucose Metabolism Caused by Absent SIRT3 Activity. Tibor Kristian, et al. Cells. 2021 Sep;10(9):2348. PMC8469836, F1

Labeling pattern from the metabolism of [1,6-13C]glucose in the brain. The labeling pattern from the metabolism of [1,6-13C]glucose via glycolysis, pyruvate dehydrogenase (PDH) and metabolism in the first turn of the TCA cycle and subsequent formation of glutamate is shown in black circles. Formation of glutamate C4 (GLU C4) from metabolism in the first turn of the TCA cycle, which is stronger in neurons but also occurs in astrocytes, and subsequent conversion to glutamine C4 (GLN C4) in astrocytes is indicated by black circles. Further metabolism of α-ketoglutarate C4 (α-KG) in the TCA cycle results in randomization of the label in the symmetrical molecule succinate and leads to formation of malate and oxaloacetate (OAA) equally labeled in the C2 and C3 positions (half-filled black circles). OAA can remain in the TCA cycle or be transaminated to form aspartate (ASP C2 and C3). Labeling of OAA from metabolism via the pyruvate carboxylase (PC) pathway in astrocytes leading is shown in red circles. Backflux of OAA C3 labeled via PC leads to partial labeling of OAA C2 (partially filled red circle). Metabolism of OAA labeled via PC leads to labeling of GLU and GLN in the C2 indicated by red circles. Some labeling in the C3 positions of GLU and GLN occurs from the backflux labeling in OAA. GABA C2 is formed from glutamate labeled via PDH in the first turn of the TCA cycle (black circles) and GABA C4 and some GABA C3 is labeled from precursors formed via PC (red circles). For simplicity, labeling from the first turn of the TCA cycle is shown and labeling of GLU and GLN from the second turn is shown. It should be noted that GLU C3 and C2 are also labeled in the second turn of the TCA cycle and GABA C3 can be formed from GLU C3 formed in neurons. Additional details of the labeling and pathways are given in the . Abbreviations: AAT, aspartate aminotransferase; GABA, Υ-aminobutyric acid; GAD, glutamic acid decarboxylase; GLU, glutamate; GLN, glutamine; GS, glutamine synthetase; OAA, oxaloacetate; PDH, pyruvate dehydrogenase complex; PC, pyruvate carboxylase. (Figure reproduced with permission from Ferreira et al. []).
